Meak7 (MGI:MGI:1921597)
GO-CAM causal activity model. Organism: Mus musculus.

Annotated activities:
- Meak7 acts causally upstream of or within negative regulation of cellular response to oxidative stress (occurs in neuron) [PMID 26668325]
- Meak7 has no recorded molecular function [GO_REF:0000015]